# CALM1
Type: protein
Organism: Homo sapiens
Identifier: P0DP23
Protein name: Calmodulin-1

Curated causal relations that act on it:
- CCP110 (Centriolar coiled-coil protein of 110 kDa) up-regulates the activity of CALM1 by binding.
  Evidence (PMID 16760425; Homo sapiens): We report that CP110 interacts with two different Ca2+-binding proteins, calmodulin (CaM) and centrin, in vivo. our data demonstrate a functional role for CaM binding to CP110 and suggest that CP110 cooperates with CaM and centrin to regulate progression through cytokinesis.
- calcium(2+) (small molecule) up-regulates CALM1 by chemical activation.
  Evidence (PMID 10884684; Homo sapiens): Calmodulin is the best studied and prototypical example of the e-f-hand family of ca2+-sensing proteins. In the event of a transient rise in Ca2+, the Ca2+ ion is coordinated in each Ca2+-binding loop of Ca2+–CaM by seven, primarily carboxylate, ligands. The binding of Ca2+ leads to substantial alterations in the interhelical angles within the E–F hands in each domain and dramatically changes the two domains of CaM to produce more 'open' conformations
  Evidence (PMID 10448861; Mus musculus): Treatment with igf-1 or insulin and dexamethasone mobilizes intracellular calcium, activates the ca2+/calmodulin-dependent phosphatase calcineurin, and induces the nuclear translocation of the transcription factor nf-atc1.
- CSNK2A1 (Casein kinase II subunit alpha) down-regulates the activity of CALM1 by phosphorylation at Thr118 (TNLGEKLtDEEVDEM), Ser102 (KDGNGYIsAAELRHV), Ser82 (RKMKDTDsEEEIREA), Thr80 (MARKMKDtDSEEEIR).
  Evidence (PMID 26675311; in vitro): Phosphorylation of CaM at four sites by CK2 was found to follow a sequential order, with Ser81 as the first, Thr79 as the second, and Ser101 or Thr117 as the third.
  Evidence (PMID 26675311; in vitro): Phosphorylation of CaM at four sites by CK2 was found to follow a sequential order, with Ser81 as the first, Thr79 as the second, and Ser101 or Thr117 as the third. We found that in the complex between CaM and CaMKII, residue E115 of CaM is strongly interacting with K299 of the kinase through forming a salt-bridge (PDB entry 1WEL), it is quite likely that the phosphorylation induced structural change can disrupt this interaction and negatively affect the binding between the two proteins
- EGFR (Epidermal growth factor receptor) down-regulates CALM1 by phosphorylation at Tyr100 (FDKDGNGyISAAELR).
  Evidence (PMID 7925415; Homo sapiens): Phosphorylation of calmodulin by the epidermal-growth-factor-receptor tyrosine kinase. Phosphorylated calmodulin does not exhibit the characteristic ca2+ shift normally observed with calmodulin in electrophoretic gels, an observation that is consistent with this modification affecting the biological activity of the molecule.
  Evidence (PMID 3415247; Homo sapiens): Phosphorylation of calmodulin by the epidermal-growth-factor-receptor tyrosine kinase. Phosphorylated calmodulin does not exhibit the characteristic ca2+ shift normally observed with calmodulin in electrophoretic gels, an observation that is consistent with this modification affecting the biological activity of the molecule.
- INSR (Insulin receptor) down-regulates CALM1 by phosphorylation at Tyr100 (FDKDGNGyISAAELR).
  Evidence (PMID 3415247; Homo sapiens): The in vitro phosphorylation of calmodulin by the insulin receptor tyrosine kinase. Phosphorylated calmodulin does not exhibit the characteristic ca2+ shift normally observed with calmodulin in electrophoretic gels, an observation that is consistent with this modification affecting the biological activity of the molecule.